diethyl phthalate (part 1 of 7)
Mus musculus, Comparative Toxicogenomics Database, MeSH C007379

Diethyl phthalate results in decreased expression of protein:
- Adipoq, Bcl2l1, Hmox1, Nfe2l2, Nqo1, Pparg (PMID 37942807)
- Nox4, Slc2a2 (PMID 32129097)

Diethyl phthalate results in increased expression of protein:
- Apaf1, Bax, Cycs, Il18, Il1b, Keap1 (PMID 37942807)
- Cybb, Ins1 (PMID 32129097)

Diethyl phthalate results in increased activity of protein:
- Cat (PMID 37942807)

Diethyl phthalate results in increased phosphorylation of protein:
- Pik3r1 (PMID 32129097)

Interactions in context:
- [diethyl phthalate co-treated with Diethylhexyl Phthalate co-treated with diisononyl phthalate co-treated with Dibutyl Phthalate co-treated with diisobutyl phthalate co-treated with butylbenzyl phthalate] affects the expression of A mRNA (PMID 39150890)
- [diethyl phthalate co-treated with Diethylhexyl Phthalate co-treated with diisononyl phthalate co-treated with Dibutyl Phthalate co-treated with diisobutyl phthalate co-treated with butylbenzyl phthalate] affects the expression of ABCA1 mRNA (PMID 39150890)
- [diethyl phthalate co-treated with Diethylhexyl Phthalate co-treated with diisononyl phthalate co-treated with Dibutyl Phthalate co-treated with diisobutyl phthalate co-treated with butylbenzyl phthalate] affects the expression of ABCG1 mRNA (PMID 39150890)
- [bisphenol A co-treated with Diethylhexyl Phthalate co-treated with Dibutyl Phthalate co-treated with butylbenzyl phthalate co-treated with diethyl phthalate co-treated with di-n-octyl phthalate co-treated with diisodecyl phthalate co-treated with diisononyl phthalate] results in increased expression of ABCG5 mRNA (PMID 35739755)
- [diethyl phthalate co-treated with Diethylhexyl Phthalate co-treated with diisononyl phthalate co-treated with Dibutyl Phthalate co-treated with diisobutyl phthalate co-treated with butylbenzyl phthalate] affects the expression of ACAA2 mRNA (PMID 39150890)
- [bisphenol A co-treated with Diethylhexyl Phthalate co-treated with Dibutyl Phthalate co-treated with butylbenzyl phthalate co-treated with diethyl phthalate co-treated with di-n-octyl phthalate co-treated with diisodecyl phthalate co-treated with diisononyl phthalate] results in increased expression of ACACA mRNA (PMID 35739755)
- [bisphenol A co-treated with Diethylhexyl Phthalate co-treated with Dibutyl Phthalate co-treated with butylbenzyl phthalate co-treated with diethyl phthalate co-treated with di-n-octyl phthalate co-treated with diisodecyl phthalate co-treated with diisononyl phthalate] results in increased expression of ACLY mRNA (PMID 35739755)
- [bisphenol A co-treated with Diethylhexyl Phthalate co-treated with Dibutyl Phthalate co-treated with butylbenzyl phthalate co-treated with diethyl phthalate co-treated with di-n-octyl phthalate co-treated with diisodecyl phthalate co-treated with diisononyl phthalate] results in decreased expression of ACOX1 mRNA (PMID 35739755)
- [diethyl phthalate co-treated with Diethylhexyl Phthalate co-treated with diisononyl phthalate co-treated with Dibutyl Phthalate co-treated with diisobutyl phthalate co-treated with butylbenzyl phthalate] affects the expression of ACSBG1 mRNA (PMID 39150890)
- [diethyl phthalate co-treated with Diethylhexyl Phthalate co-treated with diisononyl phthalate co-treated with Dibutyl Phthalate co-treated with diisobutyl phthalate co-treated with butylbenzyl phthalate] affects the expression of ACSF2 mRNA (PMID 39150890)
- [diethyl phthalate co-treated with Diethylhexyl Phthalate co-treated with diisononyl phthalate co-treated with Dibutyl Phthalate co-treated with diisobutyl phthalate co-treated with butylbenzyl phthalate] affects the expression of ACSS1 mRNA (PMID 39150890)
- [bisphenol A co-treated with Diethylhexyl Phthalate co-treated with Dibutyl Phthalate co-treated with butylbenzyl phthalate co-treated with diethyl phthalate co-treated with di-n-octyl phthalate co-treated with diisodecyl phthalate co-treated with diisononyl phthalate] results in increased expression of ACTA2 mRNA (PMID 35739755)
- [bisphenol A co-treated with Diethylhexyl Phthalate co-treated with Dibutyl Phthalate co-treated with butylbenzyl phthalate co-treated with diethyl phthalate co-treated with di-n-octyl phthalate co-treated with diisodecyl phthalate co-treated with diisononyl phthalate] results in increased expression of ACTA2 protein (PMID 35739755)
- [diethyl phthalate co-treated with Diethylhexyl Phthalate co-treated with Dibutyl Phthalate co-treated with diisononyl phthalate co-treated with diisobutyl phthalate co-treated with butylbenzyl phthalate] affects the reaction [CGA protein results in increased expression of ADAMTS1 mRNA] (PMID 33316053)
- [diethyl phthalate co-treated with Diethylhexyl Phthalate co-treated with Dibutyl Phthalate co-treated with diisononyl phthalate co-treated with diisobutyl phthalate co-treated with butylbenzyl phthalate] inhibits the reaction [CGA protein results in increased expression of ADAMTS1 mRNA] (PMID 33316053)
- [diethyl phthalate co-treated with Diethylhexyl Phthalate co-treated with diisononyl phthalate co-treated with Dibutyl Phthalate co-treated with diisobutyl phthalate co-treated with butylbenzyl phthalate] affects the expression of ADAMTS2 mRNA (PMID 39150890)
- [diethyl phthalate co-treated with Diethylhexyl Phthalate co-treated with diisononyl phthalate co-treated with Dibutyl Phthalate co-treated with diisobutyl phthalate co-treated with butylbenzyl phthalate] affects the expression of ADGRL1 mRNA (PMID 39150890)
- [diethyl phthalate co-treated with Dibutyl Phthalate co-treated with diisobutyl phthalate co-treated with Diethylhexyl Phthalate co-treated with butylbenzyl phthalate co-treated with diisononyl phthalate] results in increased expression of ADIPOQ mRNA (PMID 37021957)
- [diethyl phthalate co-treated with Diethylhexyl Phthalate co-treated with Dibutyl Phthalate co-treated with diisobutyl phthalate co-treated with diisononyl phthalate co-treated with butylbenzyl phthalate] results in decreased secretion of ADIPOQ protein (PMID 38954831)
- [diethyl phthalate co-treated with Dibutyl Phthalate co-treated with diisobutyl phthalate co-treated with Diethylhexyl Phthalate co-treated with butylbenzyl phthalate co-treated with diisononyl phthalate] results in decreased expression of ADRB3 mRNA (PMID 37021957)
- [diethyl phthalate co-treated with Diethylhexyl Phthalate co-treated with diisononyl phthalate co-treated with Dibutyl Phthalate co-treated with diisobutyl phthalate co-treated with butylbenzyl phthalate] affects the expression of AKAP1 mRNA (PMID 39150890)
- [bisphenol A co-treated with Diethylhexyl Phthalate co-treated with Dibutyl Phthalate co-treated with butylbenzyl phthalate co-treated with diethyl phthalate co-treated with di-n-octyl phthalate co-treated with diisodecyl phthalate co-treated with diisononyl phthalate] results in increased phosphorylation of AKT1 protein (PMID 35739755)
- [bisphenol A co-treated with Diethylhexyl Phthalate co-treated with Dibutyl Phthalate co-treated with butylbenzyl phthalate co-treated with diethyl phthalate co-treated with di-n-octyl phthalate co-treated with diisodecyl phthalate co-treated with diisononyl phthalate] results in increased phosphorylation of AKT2 protein (PMID 35739755)
- [bisphenol A co-treated with Diethylhexyl Phthalate co-treated with Dibutyl Phthalate co-treated with butylbenzyl phthalate co-treated with diethyl phthalate co-treated with di-n-octyl phthalate co-treated with diisodecyl phthalate co-treated with diisononyl phthalate] results in increased phosphorylation of AKT3 protein (PMID 35739755)
- [diethyl phthalate co-treated with Diethylhexyl Phthalate co-treated with Dibutyl Phthalate co-treated with diisononyl phthalate co-treated with diisobutyl phthalate co-treated with butylbenzyl phthalate] results in increased expression of ALDH1A1 mRNA (PMID 30768133)
- [diethyl phthalate co-treated with Diethylhexyl Phthalate co-treated with diisononyl phthalate co-treated with Dibutyl Phthalate co-treated with diisobutyl phthalate co-treated with butylbenzyl phthalate] affects the expression of ALDH1A2 mRNA (PMID 39150890)
- [bisphenol A co-treated with Diethylhexyl Phthalate co-treated with Dibutyl Phthalate co-treated with butylbenzyl phthalate co-treated with diethyl phthalate co-treated with di-n-octyl phthalate co-treated with diisodecyl phthalate co-treated with diisononyl phthalate] results in increased expression of ALPL protein (PMID 35739755)
- [diethyl phthalate co-treated with Diethylhexyl Phthalate co-treated with diisononyl phthalate co-treated with Dibutyl Phthalate co-treated with diisobutyl phthalate co-treated with butylbenzyl phthalate] affects the expression of AMPD3 mRNA (PMID 39150890)
- [diethyl phthalate co-treated with Diethylhexyl Phthalate co-treated with Dibutyl Phthalate co-treated with diisobutyl phthalate co-treated with diisononyl phthalate co-treated with butylbenzyl phthalate] results in decreased secretion of ANGPT2 protein (PMID 38954831)
- [diethyl phthalate co-treated with Diethylhexyl Phthalate co-treated with Dibutyl Phthalate co-treated with diisobutyl phthalate co-treated with diisononyl phthalate co-treated with butylbenzyl phthalate] results in decreased secretion of ANGPTL3 protein (PMID 38954831)
- [diethyl phthalate co-treated with Diethylhexyl Phthalate co-treated with diisononyl phthalate co-treated with Dibutyl Phthalate co-treated with diisobutyl phthalate co-treated with butylbenzyl phthalate] results in increased expression of ANGPTL4 mRNA (PMID 39150890)
- [diethyl phthalate co-treated with Diethylhexyl Phthalate co-treated with diisononyl phthalate co-treated with Dibutyl Phthalate co-treated with diisobutyl phthalate co-treated with butylbenzyl phthalate] affects the expression of ANKRD50 mRNA (PMID 39150890)
- [diethyl phthalate co-treated with Diethylhexyl Phthalate co-treated with diisononyl phthalate co-treated with Dibutyl Phthalate co-treated with diisobutyl phthalate co-treated with butylbenzyl phthalate] affects the expression of ANPEP mRNA (PMID 39150890)
- [diethyl phthalate co-treated with Diethylhexyl Phthalate co-treated with diisononyl phthalate co-treated with Dibutyl Phthalate co-treated with diisobutyl phthalate co-treated with butylbenzyl phthalate] affects the expression of ANTXR1 mRNA (PMID 39150890)
- [bisphenol A co-treated with Diethylhexyl Phthalate co-treated with diethyl phthalate co-treated with diisononyl phthalate co-treated with di-n-octyl phthalate co-treated with Dibutyl Phthalate co-treated with butylbenzyl phthalate co-treated with diisodecyl phthalate] results in increased expression of APAF1 mRNA (PMID 37364641)
- [diethyl phthalate co-treated with Diethylhexyl Phthalate co-treated with diisononyl phthalate co-treated with Dibutyl Phthalate co-treated with diisobutyl phthalate co-treated with butylbenzyl phthalate] affects the expression of APC2 mRNA (PMID 39150890)
- [diethyl phthalate co-treated with Diethylhexyl Phthalate co-treated with diisononyl phthalate co-treated with Dibutyl Phthalate co-treated with diisobutyl phthalate co-treated with butylbenzyl phthalate] affects the expression of APLP1 mRNA (PMID 39150890)
- [diethyl phthalate co-treated with Diethylhexyl Phthalate co-treated with diisononyl phthalate co-treated with Dibutyl Phthalate co-treated with diisobutyl phthalate co-treated with butylbenzyl phthalate] affects the expression of APLP2 mRNA (PMID 39150890)
- [diethyl phthalate co-treated with Diethylhexyl Phthalate co-treated with diisononyl phthalate co-treated with Dibutyl Phthalate co-treated with diisobutyl phthalate co-treated with butylbenzyl phthalate] affects the expression of APOE mRNA (PMID 39150890)
- [diethyl phthalate co-treated with Diethylhexyl Phthalate co-treated with diisononyl phthalate co-treated with Dibutyl Phthalate co-treated with diisobutyl phthalate co-treated with butylbenzyl phthalate] affects the expression of AQP7 mRNA (PMID 39150890)
- [diethyl phthalate co-treated with Diethylhexyl Phthalate co-treated with diisononyl phthalate co-treated with Dibutyl Phthalate co-treated with diisobutyl phthalate co-treated with butylbenzyl phthalate] affects the expression of ARHGAP18 mRNA (PMID 39150890)
- [diethyl phthalate co-treated with Diethylhexyl Phthalate co-treated with diisononyl phthalate co-treated with Dibutyl Phthalate co-treated with diisobutyl phthalate co-treated with butylbenzyl phthalate] affects the expression of ARHGAP6 mRNA (PMID 39150890)
- [diethyl phthalate co-treated with Diethylhexyl Phthalate co-treated with diisononyl phthalate co-treated with Dibutyl Phthalate co-treated with diisobutyl phthalate co-treated with butylbenzyl phthalate] affects the expression of ARHGEF2 mRNA (PMID 39150890)
- [diethyl phthalate co-treated with Diethylhexyl Phthalate co-treated with diisononyl phthalate co-treated with Dibutyl Phthalate co-treated with diisobutyl phthalate co-treated with butylbenzyl phthalate] affects the expression of ARRDC3 mRNA (PMID 39150890)
- [diethyl phthalate co-treated with Diethylhexyl Phthalate co-treated with diisononyl phthalate co-treated with Dibutyl Phthalate co-treated with diisobutyl phthalate co-treated with butylbenzyl phthalate] affects the expression of ARRDC4 mRNA (PMID 39150890)
- [diethyl phthalate co-treated with Diethylhexyl Phthalate co-treated with diisononyl phthalate co-treated with Dibutyl Phthalate co-treated with diisobutyl phthalate co-treated with butylbenzyl phthalate] affects the expression of ARXES2 mRNA (PMID 39150890)
- [diethyl phthalate co-treated with Diethylhexyl Phthalate co-treated with diisononyl phthalate co-treated with Dibutyl Phthalate co-treated with diisobutyl phthalate co-treated with butylbenzyl phthalate] affects the expression of ATF3 mRNA (PMID 39150890)
- [bisphenol A co-treated with Diethylhexyl Phthalate co-treated with diethyl phthalate co-treated with diisononyl phthalate co-treated with di-n-octyl phthalate co-treated with Dibutyl Phthalate co-treated with butylbenzyl phthalate co-treated with diisodecyl phthalate] results in increased expression of ATF4 mRNA (PMID 37364641)
- [diethyl phthalate co-treated with Diethylhexyl Phthalate co-treated with diisononyl phthalate co-treated with Dibutyl Phthalate co-treated with diisobutyl phthalate co-treated with butylbenzyl phthalate] affects the expression of ATP10D mRNA (PMID 39150890)
- [diethyl phthalate co-treated with Diethylhexyl Phthalate co-treated with diisononyl phthalate co-treated with Dibutyl Phthalate co-treated with diisobutyl phthalate co-treated with butylbenzyl phthalate] affects the expression of B3GLCT mRNA (PMID 39150890)
- [diethyl phthalate co-treated with Dibutyl Phthalate co-treated with diisobutyl phthalate co-treated with Diethylhexyl Phthalate co-treated with butylbenzyl phthalate co-treated with diisononyl phthalate] results in decreased expression of BAD mRNA (PMID 39947446)
- [bisphenol A co-treated with Diethylhexyl Phthalate co-treated with diethyl phthalate co-treated with diisononyl phthalate co-treated with di-n-octyl phthalate co-treated with Dibutyl Phthalate co-treated with butylbenzyl phthalate co-treated with diisodecyl phthalate] results in increased expression of BAK1 mRNA (PMID 37364641)
- [bisphenol A co-treated with Diethylhexyl Phthalate co-treated with Dibutyl Phthalate co-treated with butylbenzyl phthalate co-treated with diethyl phthalate co-treated with di-n-octyl phthalate co-treated with diisodecyl phthalate co-treated with diisononyl phthalate] results in increased expression of BAX protein (PMID 35739755)
- [bisphenol A co-treated with Diethylhexyl Phthalate co-treated with diethyl phthalate co-treated with diisononyl phthalate co-treated with di-n-octyl phthalate co-treated with Dibutyl Phthalate co-treated with butylbenzyl phthalate co-treated with diisodecyl phthalate] results in increased expression of BAX protein (PMID 37364641)
- [diethyl phthalate co-treated with Dibutyl Phthalate co-treated with diisobutyl phthalate co-treated with Diethylhexyl Phthalate co-treated with butylbenzyl phthalate co-treated with diisononyl phthalate] results in increased expression of BAX mRNA (PMID 37021957)
- [diethyl phthalate co-treated with Diethylhexyl Phthalate co-treated with Dibutyl Phthalate co-treated with diisononyl phthalate co-treated with diisobutyl phthalate co-treated with butylbenzyl phthalate] results in decreased expression of BAX mRNA (PMID 28013214)
- [diethyl phthalate co-treated with Diethylhexyl Phthalate co-treated with diisononyl phthalate co-treated with Dibutyl Phthalate co-treated with diisobutyl phthalate co-treated with butylbenzyl phthalate] affects the expression of BCAM mRNA (PMID 39150890)
- [bisphenol A co-treated with Diethylhexyl Phthalate co-treated with Dibutyl Phthalate co-treated with butylbenzyl phthalate co-treated with diethyl phthalate co-treated with di-n-octyl phthalate co-treated with diisodecyl phthalate co-treated with diisononyl phthalate] results in decreased expression of BCL2 protein (PMID 35739755)
- [bisphenol A co-treated with Diethylhexyl Phthalate co-treated with diethyl phthalate co-treated with diisononyl phthalate co-treated with di-n-octyl phthalate co-treated with Dibutyl Phthalate co-treated with butylbenzyl phthalate co-treated with diisodecyl phthalate] results in decreased expression of BCL2 protein (PMID 37364641)
- [diethyl phthalate co-treated with Dibutyl Phthalate co-treated with diisobutyl phthalate co-treated with Diethylhexyl Phthalate co-treated with butylbenzyl phthalate co-treated with diisononyl phthalate] results in increased expression of BCL2 mRNA (PMID 37021957)
- [diethyl phthalate co-treated with Diethylhexyl Phthalate co-treated with Dibutyl Phthalate co-treated with diisononyl phthalate co-treated with diisobutyl phthalate co-treated with butylbenzyl phthalate] results in increased expression of BCL2 mRNA (PMID 28013214)
- [diethyl phthalate co-treated with Dibutyl Phthalate co-treated with diisobutyl phthalate co-treated with Diethylhexyl Phthalate co-treated with butylbenzyl phthalate co-treated with diisononyl phthalate] results in increased expression of BCL2L10 mRNA (PMID 37021957)
- [diethyl phthalate co-treated with Diethylhexyl Phthalate co-treated with diisononyl phthalate co-treated with Dibutyl Phthalate co-treated with diisobutyl phthalate co-treated with butylbenzyl phthalate] affects the expression of BCL6 mRNA (PMID 39150890)
- [diethyl phthalate co-treated with Diethylhexyl Phthalate co-treated with diisononyl phthalate co-treated with Dibutyl Phthalate co-treated with diisobutyl phthalate co-treated with butylbenzyl phthalate] affects the expression of BDNF mRNA (PMID 39150890)
- [diethyl phthalate co-treated with Diethylhexyl Phthalate co-treated with diisononyl phthalate co-treated with Dibutyl Phthalate co-treated with diisobutyl phthalate co-treated with butylbenzyl phthalate] affects the expression of BEX2 mRNA (PMID 39150890)
- [diethyl phthalate co-treated with Diethylhexyl Phthalate co-treated with diisononyl phthalate co-treated with Dibutyl Phthalate co-treated with diisobutyl phthalate co-treated with butylbenzyl phthalate] affects the expression of BHLHE40 mRNA (PMID 39150890)
- [diethyl phthalate co-treated with Diethylhexyl Phthalate co-treated with diisononyl phthalate co-treated with Dibutyl Phthalate co-treated with diisobutyl phthalate co-treated with butylbenzyl phthalate] affects the expression of BHLHE41 mRNA (PMID 39150890)
- [diethyl phthalate co-treated with Diethylhexyl Phthalate co-treated with diisononyl phthalate co-treated with Dibutyl Phthalate co-treated with diisobutyl phthalate co-treated with butylbenzyl phthalate] affects the expression of BHMT mRNA (PMID 39150890)
- [diethyl phthalate co-treated with Diethylhexyl Phthalate co-treated with diisononyl phthalate co-treated with Dibutyl Phthalate co-treated with diisobutyl phthalate co-treated with butylbenzyl phthalate] affects the expression of BID mRNA (PMID 39150890)
- [diethyl phthalate co-treated with Diethylhexyl Phthalate co-treated with diisononyl phthalate co-treated with Dibutyl Phthalate co-treated with diisobutyl phthalate co-treated with butylbenzyl phthalate] affects the expression of BNIP3 mRNA (PMID 39150890)
- [diethyl phthalate co-treated with Dibutyl Phthalate co-treated with diisobutyl phthalate co-treated with Diethylhexyl Phthalate co-treated with butylbenzyl phthalate co-treated with diisononyl phthalate] results in decreased expression of BOK mRNA (PMID 39947446)
- [diethyl phthalate co-treated with Diethylhexyl Phthalate co-treated with diisononyl phthalate co-treated with Dibutyl Phthalate co-treated with diisobutyl phthalate co-treated with butylbenzyl phthalate] affects the expression of BRSK1 mRNA (PMID 39150890)
- [diethyl phthalate co-treated with Diethylhexyl Phthalate co-treated with diisononyl phthalate co-treated with Dibutyl Phthalate co-treated with diisobutyl phthalate co-treated with butylbenzyl phthalate] affects the expression of BTG2 mRNA (PMID 39150890)
- [diethyl phthalate co-treated with Diethylhexyl Phthalate co-treated with diisononyl phthalate co-treated with Dibutyl Phthalate co-treated with diisobutyl phthalate co-treated with butylbenzyl phthalate] affects the expression of BZW1 mRNA (PMID 39150890)
- [diethyl phthalate co-treated with Diethylhexyl Phthalate co-treated with Dibutyl Phthalate co-treated with diisobutyl phthalate co-treated with diisononyl phthalate co-treated with butylbenzyl phthalate] affects the expression of and affects the secretion of C5 protein (PMID 38954831)
- [diethyl phthalate co-treated with Diethylhexyl Phthalate co-treated with diisononyl phthalate co-treated with Dibutyl Phthalate co-treated with diisobutyl phthalate co-treated with butylbenzyl phthalate] affects the expression of CAMKK1 mRNA (PMID 39150890)
- [diethyl phthalate co-treated with Diethylhexyl Phthalate co-treated with diisononyl phthalate co-treated with Dibutyl Phthalate co-treated with diisobutyl phthalate co-treated with butylbenzyl phthalate] affects the expression of CAND2 mRNA (PMID 39150890)
- [diethyl phthalate co-treated with Dibutyl Phthalate co-treated with diisobutyl phthalate co-treated with Diethylhexyl Phthalate co-treated with butylbenzyl phthalate co-treated with diisononyl phthalate] results in increased expression of CASP2 mRNA (PMID 37021957)
- [bisphenol A co-treated with Diethylhexyl Phthalate co-treated with Dibutyl Phthalate co-treated with butylbenzyl phthalate co-treated with diethyl phthalate co-treated with di-n-octyl phthalate co-treated with diisodecyl phthalate co-treated with diisononyl phthalate] results in increased expression of CASP3 protein (PMID 35739755)
- [diethyl phthalate co-treated with Dibutyl Phthalate co-treated with Diethylhexyl Phthalate co-treated with butylbenzyl phthalate co-treated with diisobutyl phthalate co-treated with diisononyl phthalate] results in decreased expression of CASP3 mRNA (PMID 37839492)
- [diethyl phthalate co-treated with Dibutyl Phthalate co-treated with diisobutyl phthalate co-treated with Diethylhexyl Phthalate co-treated with butylbenzyl phthalate co-treated with diisononyl phthalate] results in decreased expression of CASP3 mRNA (PMID 39947446)
- diethyl phthalate results in decreased expression of and results in increased cleavage of CASP3 protein (PMID 37942807)
- [bisphenol A co-treated with Diethylhexyl Phthalate co-treated with Dibutyl Phthalate co-treated with butylbenzyl phthalate co-treated with diethyl phthalate co-treated with di-n-octyl phthalate co-treated with diisodecyl phthalate co-treated with diisononyl phthalate] results in increased expression of CASP8 protein (PMID 35739755)
- [bisphenol A co-treated with Diethylhexyl Phthalate co-treated with diethyl phthalate co-treated with diisononyl phthalate co-treated with di-n-octyl phthalate co-treated with Dibutyl Phthalate co-treated with butylbenzyl phthalate co-treated with diisodecyl phthalate] results in increased expression of CASP8 protein (PMID 37364641)
- [diethyl phthalate co-treated with Dibutyl Phthalate co-treated with diisobutyl phthalate co-treated with Diethylhexyl Phthalate co-treated with butylbenzyl phthalate co-treated with diisononyl phthalate] results in decreased expression of CASP8 mRNA (PMID 39947446)
- [diethyl phthalate co-treated with Diethylhexyl Phthalate co-treated with Dibutyl Phthalate co-treated with diisononyl phthalate co-treated with diisobutyl phthalate co-treated with butylbenzyl phthalate] results in decreased expression of CASP8 mRNA (PMID 28013214)
- [bisphenol A co-treated with Diethylhexyl Phthalate co-treated with Dibutyl Phthalate co-treated with butylbenzyl phthalate co-treated with diethyl phthalate co-treated with di-n-octyl phthalate co-treated with diisodecyl phthalate co-treated with diisononyl phthalate] results in increased expression of CASP9 protein (PMID 35739755)
- diethyl phthalate results in decreased expression of and results in increased cleavage of CASP9 protein (PMID 37942807)
- [bisphenol A co-treated with Diethylhexyl Phthalate co-treated with diethyl phthalate co-treated with diisononyl phthalate co-treated with di-n-octyl phthalate co-treated with Dibutyl Phthalate co-treated with butylbenzyl phthalate co-treated with diisodecyl phthalate] results in decreased expression of CAT mRNA (PMID 37364641)
- [diethyl phthalate co-treated with Diethylhexyl Phthalate co-treated with Dibutyl Phthalate co-treated with diisononyl phthalate co-treated with diisobutyl phthalate co-treated with butylbenzyl phthalate] results in decreased expression of CAT mRNA (PMID 28013214)
- [diethyl phthalate co-treated with Diethylhexyl Phthalate co-treated with diisononyl phthalate co-treated with Dibutyl Phthalate co-treated with diisobutyl phthalate co-treated with butylbenzyl phthalate] affects the expression of CAT mRNA (PMID 39150890)
- [diethyl phthalate co-treated with Diethylhexyl Phthalate co-treated with diisononyl phthalate co-treated with Dibutyl Phthalate co-treated with diisobutyl phthalate co-treated with butylbenzyl phthalate] affects the expression of CBS mRNA (PMID 39150890)
- [diethyl phthalate co-treated with Diethylhexyl Phthalate co-treated with diisononyl phthalate co-treated with Dibutyl Phthalate co-treated with diisobutyl phthalate co-treated with butylbenzyl phthalate] affects the expression of CCDC3 mRNA (PMID 39150890)
- [diethyl phthalate co-treated with Diethylhexyl Phthalate co-treated with diisononyl phthalate co-treated with Dibutyl Phthalate co-treated with diisobutyl phthalate co-treated with butylbenzyl phthalate] results in increased expression of CCL12 mRNA (PMID 40323316)
- [diethyl phthalate co-treated with Diethylhexyl Phthalate co-treated with diisononyl phthalate co-treated with Dibutyl Phthalate co-treated with diisobutyl phthalate co-treated with butylbenzyl phthalate] results in increased expression of CCL17 mRNA (PMID 40323316)
- [diethyl phthalate co-treated with Dibutyl Phthalate co-treated with diisobutyl phthalate co-treated with Diethylhexyl Phthalate co-treated with butylbenzyl phthalate co-treated with diisononyl phthalate] results in increased expression of CCL2 mRNA (PMID 37021957)
- [diethyl phthalate co-treated with Diethylhexyl Phthalate co-treated with diisononyl phthalate co-treated with Dibutyl Phthalate co-treated with diisobutyl phthalate co-treated with butylbenzyl phthalate] results in increased expression of CCL2 mRNA (PMID 40323316)
- [diethyl phthalate co-treated with Diethylhexyl Phthalate co-treated with diisononyl phthalate co-treated with Dibutyl Phthalate co-treated with diisobutyl phthalate co-treated with butylbenzyl phthalate] results in increased expression of CCL21A mRNA (PMID 40323316)
- [diethyl phthalate co-treated with Dibutyl Phthalate co-treated with diisobutyl phthalate co-treated with Diethylhexyl Phthalate co-treated with butylbenzyl phthalate co-treated with diisononyl phthalate] results in increased expression of CCL5 mRNA (PMID 37021957)
- [diethyl phthalate co-treated with Diethylhexyl Phthalate co-treated with diisononyl phthalate co-treated with Dibutyl Phthalate co-treated with diisobutyl phthalate co-treated with butylbenzyl phthalate] results in increased expression of CCL7 mRNA (PMID 40323316)
